A KEGG ortholog group

## Functional classification
* KEGG Orthology (KO) > Brite Hierarchies > Protein families: signaling and cellular processes > Bacterial motility proteins
* Bacterial motility proteins > Flagellar system > Flagellar assembly proteins > Others

Name of this ortholog: flagellar protein FlbB
KEGG ortholog K02383
Symbol: flbB
